Curated chemical-gene interactions, Comparative Toxicogenomics Database
Organism: Homo sapiens

The compound results in increased expression of protein:
- ADAM33, DDIT3, EIF2AK3, ERN1, HSPA5, MMP2, ORMDL3 (PMID 27784618)
- BUB1B (PMID 16903866)

The compound results in increased expression of mRNA:
- CCL17, CXCL8, TSLP (PMID 27784618)
- SERPINE2, TIMP1, TIMP2 (PMID 25530041)
- CYP19A1 (PMID 14691014)

The compound results in decreased expression of mRNA:
- ITGA5, ITGB1, MMP2, MMP9, PLAU (PMID 25530041)
- CYP17A1 (PMID 25324206)

The compound results in decreased activity of protein:
- HDAC1 (PMID 25543211)
- PARK7 (PMID 36842454)

The compound results in increased phosphorylation of protein:
- BCL2 (PMID 16903866)

The compound results in increased activity of protein:
- CYP19A1 (PMID 14691014)

The compound binds to protein:
- ESR1 (PMID 14579009)

The compound results in increased cleavage of protein:
- PARP1 (PMID 16903866)

The compound affects the activity of protein:
- TP53 (PMID 35435491)

Interactions in context:
- ORMDL3 protein affects the reaction [the compound results in increased expression of ADAM33 protein] (PMID 27784618)
- the compound inhibits the reaction [Dihydrotestosterone affects the localization of and results in increased phosphorylation of AR protein] (PMID 25324206)
- the compound inhibits the reaction [BCL2 protein binds to BAX protein] (PMID 16903866)
- ORMDL3 protein affects the reaction [the compound results in increased expression of CCL17 mRNA] (PMID 27784618)
- CCNB1 protein results in increased susceptibility to the compound (PMID 11960377)
- CCNB2 protein results in increased susceptibility to the compound (PMID 11960377)
- ORMDL3 protein affects the reaction [the compound results in increased expression of CXCL8 mRNA] (PMID 27784618)
- the compound results in decreased expression of and results in decreased activity of CYP17A1 protein (PMID 25324206)
- Acetylcysteine inhibits the reaction [the compound results in increased expression of DDIT3 protein] (PMID 27784618)
- MitoTEMPO inhibits the reaction [the compound results in increased expression of DDIT3 protein] (PMID 27784618)
- Acetylcysteine inhibits the reaction [the compound results in increased expression of EIF2AK3 protein] (PMID 27784618)
- MitoTEMPO inhibits the reaction [the compound results in increased expression of EIF2AK3 protein] (PMID 27784618)
- Acetylcysteine inhibits the reaction [the compound results in increased expression of ERN1 protein] (PMID 27784618)
- MitoTEMPO inhibits the reaction [the compound results in increased expression of ERN1 protein] (PMID 27784618)
- the compound binds to and results in increased activity of ESR1 protein (PMID 16626760)
- the compound inhibits the reaction [Estradiol binds to ESR1 protein] (PMID 14579009)
- Acetylcysteine inhibits the reaction [the compound results in increased expression of HSPA5 protein] (PMID 27784618)
- MitoTEMPO inhibits the reaction [the compound results in increased expression of HSPA5 protein] (PMID 27784618)
- the compound inhibits the reaction [Dihydrotestosterone results in increased secretion of KLK3 protein] (PMID 25324206)
- ORMDL3 protein affects the reaction [the compound results in increased expression of MMP2 protein] (PMID 27784618)
- the compound inhibits the reaction [pregna-4,17-diene-3,16-dione results in decreased activity of NR1H4 protein] (PMID 25257666)
- Acetylcysteine inhibits the reaction [the compound results in increased expression of ORMDL3 protein] (PMID 27784618)
- MitoTEMPO inhibits the reaction [the compound results in increased expression of ORMDL3 protein] (PMID 27784618)
- ORMDL3 protein affects the reaction [the compound results in increased expression of TSLP mRNA] (PMID 27784618)
- the compound results in increased activity of and results in increased ubiquitination of UBA1 protein (PMID 25714994)

Effects on cell and tissue processes:
- the compound results in increased alpha-tubulin acetylation, in MCF-7 Cells (PMID 25543211)
- the compound promotes the reaction [Colchicine results in decreased cell population proliferation], in HeLa Cells (PMID 19049291)
- the compound results in decreased cell population proliferation, in HeLa Cells (PMID 19049291)
- Colchicine promotes the reaction [the compound results in decreased cell population proliferation], in HeLa Cells (PMID 19049291)
- the compound affects cellular calcium ion homeostasis, in Bronchi, Epithelial Cells, Cell Line, Transformed (PMID 27784618)
- ORMDL3 protein affects the reaction [the compound affects cellular calcium ion homeostasis], in Bronchi, Epithelial Cells, Cell Line, Transformed (PMID 27784618)
- the compound results in increased cellular response to DNA damage stimulus, in HCT116 Cells (PMID 19591892)
- the compound results in increased cellular response to DNA damage stimulus, in Hep G2 Cells (PMID 19591892)
- the compound results in decreased cytoplasm protein quality control by the ubiquitin-proteasome system, in Cell Line, Tumor (PMID 23988235)
- the compound results in increased histone H3 acetylation, in MCF-7 Cells (PMID 25543211)
- the compound promotes the reaction [Colchicine results in decreased mitotic cell cycle], in HeLa Cells (PMID 19049291)
- the compound results in decreased mitotic cell cycle, in HeLa Cells (PMID 19049291)
- Colchicine promotes the reaction [the compound results in decreased mitotic cell cycle], in HeLa Cells (PMID 19049291)
- the compound results in increased negative regulation of G2/M transition of mitotic cell cycle, in MCF-7 Cells (PMID 25543211)
- the compound results in increased positive regulation of apoptotic process, in Trophoblasts, Cell Line (PMID 25530041)
- the compound results in increased positive regulation of cell death, in Hep G2 Cells (PMID 20654549)
- Buthionine Sulfoximine promotes the reaction [the compound results in increased positive regulation of cell death], in Hep G2 Cells (PMID 20654549)
- the compound inhibits the reaction [Dihydrotestosterone results in increased positive regulation of cell population proliferation], in Prostate, Cell Line, Tumor (PMID 25324206)
- the compound results in decreased positive regulation of mitotic cell cycle, in Trophoblasts, Cell Line (PMID 25530041)
- the compound results in decreased positive regulation of trophoblast cell migration, in Trophoblasts, Cell Line (PMID 25530041)
- Acetylcysteine inhibits the reaction [the compound results in increased reactive oxygen species biosynthetic process], in Bronchi, Epithelial Cells, Cell Line, Transformed (PMID 27784618)
- the compound results in increased reactive oxygen species biosynthetic process, in Bronchi, Epithelial Cells, Cell Line, Transformed (PMID 27784618)
- MitoTEMPO inhibits the reaction [the compound results in increased reactive oxygen species biosynthetic process], in Bronchi, Epithelial Cells, Cell Line, Transformed (PMID 27784618)
- the compound affects regulation of androgen receptor signaling pathway, in Prostate, Cell Line, Tumor (PMID 25324206)
- the compound results in decreased regulation of microtubule cytoskeleton organization, in MCF-7 Cells (PMID 25543211)

Compound: Benomyl (MeSH D001542)
